(3R)-hydroxy-(23Z,26Z,29Z,32Z,35Z)-octatriacontapentaenoyl-CoA = (2E,23Z,26Z,29Z,32Z,35Z)-octatriacontahexaenoyl-CoA + H2O
Rhea reaction RHEA:39559

Left side:
- (3R)-hydroxy-(23Z,26Z,29Z,32Z,35Z)-octatriacontapentaenoyl-CoA [(3R,23Z,26Z,29Z,32Z,35Z)-3-hydroxyoctatriacontapentaenoyl-CoA(4−)]: CHEBI:76481; formula C59H96N7O18P3S, charge -4; SMILES CC/C=C\C/C=C\C/C=C\C/C=C\C/C=C\CCCCCCCCCCCCCCCCCCC[C@@H](O)CC(=O)SCCNC(=O)CCNC(=O)[C@H](O)C(C)(C)COP(=O)([O-])OP(=O)([O-])OC[C@H]1O[C@@H](n2cnc3c(N)ncnc32)[C@H](O)[C@@H]1OP(=O)([O-])[O-]
Right side:
- (2E,23Z,26Z,29Z,32Z,35Z)-octatriacontahexaenoyl-CoA [(2E,23Z,26Z,29Z,32Z,35Z)-octatriacontahexaenoyl-CoA(4−)]: CHEBI:76483; formula C59H94N7O17P3S, charge -4; SMILES CC/C=C\C/C=C\C/C=C\C/C=C\C/C=C\CCCCCCCCCCCCCCCCCCC/C=C/C(=O)SCCNC(=O)CCNC(=O)[C@H](O)C(C)(C)COP(=O)([O-])OP(=O)([O-])OC[C@H]1O[C@@H](n2cnc3c(N)ncnc32)[C@H](O)[C@@H]1OP(=O)([O-])[O-]
- H2O [water]: CHEBI:15377; formula H2O, charge 0; SMILES O
Reaction SMILES (left to right): CC/C=C\C/C=C\C/C=C\C/C=C\C/C=C\CCCCCCCCCCCCCCCCCCC[C@@H](O)CC(=O)SCCNC(=O)CCNC(=O)[C@H](O)C(C)(C)COP(=O)([O-])OP(=O)([O-])OC[C@H]1O[C@@H](N2C=NC3=C2N=CN=C3N)[C@H](O)[C@@H]1OP(=O)([O-])[O-]>>CC/C=C\C/C=C\C/C=C\C/C=C\C/C=C\CCCCCCCCCCCCCCCCCCC/C=C/C(=O)SCCNC(=O)CCNC(=O)[C@H](O)C(C)(C)COP(=O)([O-])OP(=O)([O-])OC[C@H]1O[C@@H](N2C=NC3=C2N=CN=C3N)[C@H](O)[C@@H]1OP(=O)([O-])[O-].[H]O[H]
Status: approved, chemically balanced.
Gene Ontology function: GO:0080023 (2E)-enoyl-CoA hydratase activity
Specific form of: a (3R)-3-hydroxyacyl-CoA = a (2E)-enoyl-CoA + H2O (RHEA:26526)

Literature: PMID:18554506
